One subsystem of iSFxv_1172, a genome-scale metabolic model of Shigella flexneri 2002017: 7 reactions.

Boundary reactions, cytosol, leaves the system: P-Cresol; 5'-deoxyribose; Aminoacetaldehyde; S-Adenosyl-4-methylthio-2-oxobutanoate; (2R,4S)-2-methyl-2,3,3,4-tetrahydroxytetrahydrofuran; Oxamate.

Boundary reactions, periplasm, leaves the system: 2 3 2'3' Tetrakis beta hydroxymyristoyl D glucosaminyl 1 6 beta D glucosamine 1 4' bisphosphate.

Subsystem: Intracellular demand